EC 3.5.4.30: dCTP deaminase (dUMP-forming)

Reaction catalysed:
- dCTP + 2 H2O = dUMP + NH4(+) + diphosphate
Comments:
- Is highly specific for dCTP as substrate as dCMP, CTP, CDP, CMP, cytosine or deoxycytosine are not deaminated.
- While most bacteria require two enzymes to form dUMP from dCTP (EC 3.5.4.13 and EC 3.6.1.23), the archaeon Methanocaldococcus jannaschii uses a single enzyme to carry out both functions.
- This enzyme can also act as a dUTP diphosphatase, but more slowly.
Class: Hydrolases (EC 3.-.-.-) > Acting on carbon-nitrogen bonds, other than peptide bonds (EC 3.5.-.-) > In cyclic amidines (EC 3.5.4.-)
Rhea reactions: dCTP + 2 H2O = dUMP + NH4(+) + diphosphate (RHEA:19205)
Cofactors recorded on its proteins: Mg(2+) (2)
Pathways recorded on its proteins:
- Pyrimidine metabolism; dUMP biosynthesis; dUMP from dCTP (94)

Swiss-Prot proteins (94 in 94 organisms):
- Acetivibrio thermocellus (strain ATCC 27405 / DSM 1237 / JCM 9322 / NBRC 103400 / NCIMB 10682 / NRRL B-4536 / VPI 7372) (Clostridium thermocellum): dcd (A3DFH7)
- Acidothermus cellulolyticus (strain ATCC 43068 / DSM 8971 / 11B): dcd (A0LWS4)
- Aquifex aeolicus (strain VF5): dcd (O67539)
- Beutenbergia cavernae (strain ATCC BAA-8 / DSM 12333 / CCUG 43141 / JCM 11478 / NBRC 16432 / NCIMB 13614 / HKI 0122): dcd (C5C4E1)
- Bifidobacterium adolescentis (strain ATCC 15703 / DSM 20083 / NCTC 11814 / E194a): dcd (A1A3S8)
- Bifidobacterium animalis subsp. lactis (strain AD011): dcd (B8DUY2)
- Bifidobacterium longum (strain DJO10A): dcd (B3DP64)
- Bifidobacterium longum (strain NCC 2705): dcd (Q8G478)
- Bifidobacterium longum subsp. infantis (strain ATCC 15697 / DSM 20088 / JCM 1222 / NCTC 11817 / S12): dcd (B7GPC4)
- Clavibacter michiganensis subsp. michiganensis (strain NCPPB 382): dcd (A5CV47)
- Clavibacter sepedonicus (Clavibacter michiganensis subsp. sepedonicus): dcd (B0RD07)
- Clostridium acetobutylicum (strain ATCC 824 / DSM 792 / JCM 1419 / IAM 19013 / LMG 5710 / NBRC 13948 / NRRL B-527 / VKM B-1787 / 2291 / W): dcd (Q97N13)
- Clostridium beijerinckii (strain ATCC 51743 / NCIMB 8052) (Clostridium acetobutylicum): dcd (A6M273)
- Clostridium botulinum (strain Alaska E43 / Type E3): dcd (B2UWE6)
- Clostridium botulinum (strain Eklund 17B / Type B): dcd (B2TNM9)
- Coprothermobacter proteolyticus (strain ATCC 35245 / DSM 5265 / OCM 4 / BT): dcd (B5Y8K7)
- Corynebacterium diphtheriae (strain ATCC 700971 / NCTC 13129 / Biotype gravis): dcd (Q6NEW7)
- Corynebacterium efficiens (strain DSM 44549 / YS-314 / AJ 12310 / JCM 11189 / NBRC 100395): dcd (Q8FM44)
- Corynebacterium glutamicum (strain ATCC 13032 / DSM 20300 / JCM 1318 / BCRC 11384 / CCUG 27702 / LMG 3730 / NBRC 12168 / NCIMB 10025 / NRRL B-2784 / 534): dcd (Q8NLT9)
- Corynebacterium glutamicum (strain R): dcd (A4QHN8)
- Corynebacterium jeikeium (strain K411): dcd (Q4JXY1)
- Corynebacterium kroppenstedtii (strain DSM 44385 / JCM 11950 / CIP 105744 / CCUG 35717): dcd (C4LGU9)
- Cytophaga hutchinsonii (strain ATCC 33406 / DSM 1761 / CIP 103989 / NBRC 15051 / NCIMB 9469 / D465): dcd (Q11TJ6)
- Dictyoglomus thermophilum (strain ATCC 35947 / DSM 3960 / H-6-12): dcd (B5YB40)
- Dictyoglomus turgidum (strain DSM 6724 / Z-1310): dcd (B8DYK8)
- Halalkalibacterium halodurans (strain ATCC BAA-125 / DSM 18197 / FERM 7344 / JCM 9153 / C-125) (Bacillus halodurans): dcd (Q9KFV3)
- Halobacterium salinarum (strain ATCC 29341 / DSM 671 / R1): dcd (B0R2Y7)
- Halobacterium salinarum (strain ATCC 700922 / JCM 11081 / NRC-1) (Halobacterium halobium): dcd (Q9HSG3)
- Halothermothrix orenii (strain H 168 / OCM 544 / DSM 9562): dcd (B8D0W3)
- Hathewaya histolytica (Clostridium histolyticum): dcd (Q9ZNJ8)
- Hydrogenobaculum sp. (strain Y04AAS1): dcd (B4U7Y7)
- Kocuria rhizophila (strain ATCC 9341 / DSM 348 / NBRC 103217 / DC2201): dcd (B2GGA3)
- Leifsonia xyli subsp. xyli (strain CTCB07): dcd (Q6AC71)
- Leptospira biflexa serovar Patoc (strain Patoc 1 / ATCC 23582 / Paris): dcd (B0SQR4)
- Leptospira biflexa serovar Patoc (strain Patoc 1 / Ames): dcd (B0SH49)
- Leptospira borgpetersenii serovar Hardjo-bovis (strain JB197): dcd (Q04WA6)
- Leptospira borgpetersenii serovar Hardjo-bovis (strain L550): dcd (Q04X69)
- Leptospira interrogans serogroup Icterohaemorrhagiae serovar Lai (strain 56601): dcd (Q8F9W5)
- Leptospira interrogans serogroup Icterohaemorrhagiae serovar copenhageni (strain Fiocruz L1-130): dcd (Q72W72)
- Methanobrevibacter smithii (strain ATCC 35061 / DSM 861 / OCM 144 / PS): dcd (A5UK79)
- Methanocaldococcus jannaschii (strain ATCC 43067 / DSM 2661 / JAL-1 / JCM 10045 / NBRC 100440) (Methanococcus jannaschii): dcd (Q57872)
- Methanococcus aeolicus (strain ATCC BAA-1280 / DSM 17508 / OCM 812 / Nankai-3): dcd (A6UWW5)
- Methanococcus maripaludis (strain C5 / ATCC BAA-1333): dcd (A4FW98)
- Methanococcus maripaludis (strain C6 / ATCC BAA-1332): dcd (A9A9N7)
- Methanococcus maripaludis (strain C7 / ATCC BAA-1331): dcd (A6VH12)
- Methanococcus maripaludis (strain DSM 14266 / JCM 13030 / NBRC 101832 / S2 / LL): dcd (Q6LXC6)
- Methanococcus vannielii (strain ATCC 35089 / DSM 1224 / JCM 13029 / OCM 148 / SB): dcd (A6UQ71)
- Methanocorpusculum labreanum (strain ATCC 43576 / DSM 4855 / Z): dcd (A2SQW1)
- Methanoculleus marisnigri (strain ATCC 35101 / DSM 1498 / JR1): dcd (A3CTK0)
- Methanopyrus kandleri (strain AV19 / DSM 6324 / JCM 9639 / NBRC 100938): dcd (Q8TYK5)
- Methanoregula boonei (strain DSM 21154 / JCM 14090 / 6A8): dcd (A7I6N9)
- Methanosphaera stadtmanae (strain ATCC 43021 / DSM 3091 / JCM 11832 / MCB-3): dcd (Q2NFH1)
- Methanosphaerula palustris (strain ATCC BAA-1556 / DSM 19958 / E1-9c): dcd (B8GHN1)
- Methanospirillum hungatei JF-1 (strain ATCC 27890 / DSM 864 / NBRC 100397 / JF-1): dcd (Q2FQM7)
- Methanothermobacter thermautotrophicus (strain ATCC 29096 / DSM 1053 / JCM 10044 / NBRC 100330 / Delta H) (Methanobacterium thermoautotrophicum): dcd (O27875)
- Micrococcus luteus (strain ATCC 4698 / DSM 20030 / JCM 1464 / CCM 169 / CCUG 5858 / IAM 1056 / NBRC 3333 / NCIMB 9278 / NCTC 2665 / VKM Ac-2230) (Micrococcus lysodeikticus): dcd (C5C6P4)
- Mycobacterium avium (strain 104): dcd (A0QM15)
- Mycobacterium bovis (strain ATCC BAA-935 / AF2122/97): dcd (Q7U297)
- Mycobacterium bovis (strain BCG / Pasteur 1173P2): dcd (A1KFE4)
- Mycobacterium bovis (strain BCG / Tokyo 172 / ATCC 35737 / TMC 1019): dcd (C1AJZ9)
- Mycobacterium leprae (strain Br4923): dcd (B8ZTC3)
- Mycobacterium leprae (strain TN): dcd (Q9CB17)
- Mycobacterium marinum (strain ATCC BAA-535 / M): dcd (B2HP20)
- Mycobacterium sp. (strain JLS): dcd (A3PTK2)
- Mycobacterium sp. (strain KMS): dcd (A1U9Z8)
- Mycobacterium sp. (strain MCS): dcd (Q1BEY3)
- Mycobacterium tuberculosis (strain ATCC 25177 / H37Ra): dcd (A5TZ48)
- Mycobacterium tuberculosis (strain ATCC 25618 / H37Rv): dcd (P9WP17)
- Mycobacterium tuberculosis (strain CDC 1551 / Oshkosh): dcd (P9WP16)
- Mycobacterium ulcerans (strain Agy99): dcd (A0PLM7)
- Mycolicibacterium gilvum (strain PYR-GCK) (Mycobacterium gilvum (strain PYR-GCK)): dcd (A4T0X9)
- Mycolicibacterium paratuberculosis (strain ATCC BAA-968 / K-10) (Mycobacterium paratuberculosis): dcd (Q73T98)
- Mycolicibacterium smegmatis (strain ATCC 700084 / mc(2)155) (Mycobacterium smegmatis): dcd (A0QQ98)
- Mycolicibacterium vanbaalenii (strain DSM 7251 / JCM 13017 / BCRC 16820 / KCTC 9966 / NRRL B-24157 / PYR-1) (Mycobacterium vanbaalenii): dcd (A1T2M8)
- Nanoarchaeum equitans (strain Kin4-M): dcd (Q74MA7)
- Nocardia farcinica (strain IFM 10152): dcd (Q5YNG0)
- Nocardioides sp. (strain ATCC BAA-499 / JS614): dcd (A1SQ24)
- Paenarthrobacter aurescens (strain TC1): dcd (A1RAW1)
- Parafrankia sp. (strain EAN1pec): dcd (A8LDU1)
- Persephonella marina (strain DSM 14350 / EX-H1): dcd (C0QRW3)
- Pseudarthrobacter chlorophenolicus (strain ATCC 700700 / DSM 12829 / CIP 107037 / JCM 12360 / KCTC 9906 / NCIMB 13794 / A6) (Arthrobacter chlorophenolicus): dcd (B8H717)
- Renibacterium salmoninarum (strain ATCC 33209 / DSM 20767 / JCM 11484 / NBRC 15589 / NCIMB 2235): dcd (A9WT08)
- Rhodococcus erythropolis (strain PR4 / NBRC 100887): dcd (C0ZSY9)
- Rhodococcus jostii (strain RHA1): dcd (Q0S5R4)
- Rhodococcus opacus (strain B4): dcd (C1AWB6)
- Salinispora arenicola (strain CNS-205): dcd (A8LWH4)
- Salinispora tropica (strain ATCC BAA-916 / DSM 44818 / JCM 13857 / NBRC 105044 / CNB-440): dcd (A4X0Z1)
- Streptomyces avermitilis (strain ATCC 31267 / DSM 46492 / JCM 5070 / NBRC 14893 / NCIMB 12804 / NRRL 8165 / MA-4680): dcd (Q82EZ9)
- Streptomyces coelicolor (strain ATCC BAA-471 / A3(2) / M145): dcd (Q9X8W0)
- Streptomyces griseus subsp. griseus (strain JCM 4626 / CBS 651.72 / NBRC 13350 / KCC S-0626 / ISP 5235): dcd (B1VMF9)
- Sulfurihydrogenibium sp. (strain YO3AOP1): dcd (B2V937)
- Thermobifida fusca (strain YX): dcd (Q47KQ7)
- Tropheryma whipplei (strain TW08/27) (Whipple's bacillus): dcd (Q83H71)
- Tropheryma whipplei (strain Twist) (Whipple's bacillus): dcd (Q820X8)
